NPAS1: pathway-derived functional interactions
Reactome functional interaction network. Organism: Homo sapiens.

NPAS1 is acted on by [expression control] CEBPB.